Organism: Homo sapiens

Causal relations, from stimulus to outcome:
HLA2 beta chain (protein family: HLA-DRB1, P01912, HLA-DQB1, HLA-DPB1, HLA-DQB2, HLA-DRB4, HLA-DOB, HLA-DMB, HLA-DRB3, HLA-DRB5) is a component of Class II MHC (complex).
  Evidence (PMID 1311249; Homo sapiens): The biosynthesis of MHC Class II molecules starts with the assembly of the alpha and beta subunits.

HLA2 alpha chain (protein family: HLA-DRA, HLA-DQA2, HLA-DQA1, HLA-DOA, HLA-DPA1, HLA-DMA) is a component of Class II MHC (complex).
  Evidence (PMID 1311249; Homo sapiens): The biosynthesis of MHC Class II molecules starts with the assembly of the alpha and beta subunits.

peptide antigen (small molecule) is a component of Class II MHC:Antigen (complex) [extracellular].
  Evidence (PMID 33374673; Homo sapiens): The major histocompatibility complex (MHC) molecules, or human leukocyte antigens (HLA) in humans, bind these peptides to present them to T cells that recognise them with their surface T cell receptors (TCR).

Class II MHC (complex: HLA2 beta chain, HLA2 alpha chain) is a component of Class II MHC:Antigen (complex) [extracellular].
  Evidence (PMID 33374673; Homo sapiens): The major histocompatibility complex (MHC) molecules, or human leukocyte antigens (HLA) in humans, bind these peptides to present them to T cells that recognise them with their surface T cell receptors (TCR).

Class II MHC:Antigen (complex: peptide antigen, epitope, Class II MHC) [extracellular] up-regulates T_cell_activation (phenotype) [extracellular] (indirect).
  Evidence (PMID 31810556; Homo sapiens): Once they are formed, peptide/MHC class II molecules complexes are very stable and allow for sustained antigen presentation increasing the chances to encounter the matching CD4+ T lymphocytes. Once CD4+ T cells have become acti- vated, they in turn trigger macrophages to eliminate pathogens that have been previously internalized, and B lymphocytes to produce pathogen- specific antibodies.

Class II MHC:Antigen (complex) [extracellular] up-regulates Helper_T-lymphocyte_activation (phenotype) (indirect).
  Evidence (PMID 31810556; Homo sapiens): Once they are formed, peptide/MHC class II molecules complexes are very stable and allow for sustained antigen presentation increasing the chances to encounter the matching CD4+ T lymphocytes. Once CD4+ T cells have become acti- vated, they in turn trigger macrophages to eliminate pathogens that have been previously internalized, and B lymphocytes to produce pathogen- specific antibodies.

PAMPs (stimulus) [extracellular] up-regulates AP-1/clathrin vescicle (complex) (indirect).
  Evidence (PMID 25720354; Homo sapiens): APCs have several cell surface receptors that facilitate antigen entry into antigen-processing compartments through clathrin-mediated endocytosis.

PAMPs (stimulus) [extracellular] up-regulates AP-2/clathrin vescicle (complex) [receptor] (indirect).
  Evidence (PMID 25720354; Homo sapiens): APCs have several cell surface receptors that facilitate antigen entry into antigen-processing compartments through clathrin-mediated endocytosis.

PAMPs (stimulus) [extracellular] up-regulates AP-3/clathrin vescicle (complex) (indirect).
  Evidence (PMID 25720354; Homo sapiens): APCs have several cell surface receptors that facilitate antigen entry into antigen-processing compartments through clathrin-mediated endocytosis.

DAMPS (stimulus) [extracellular] up-regulates AP-1/clathrin vescicle (complex) (indirect).
  Evidence (PMID 25720354; Homo sapiens): APCs have several cell surface receptors that facilitate antigen entry into antigen-processing compartments through clathrin-mediated endocytosis.

DAMPS (stimulus) [extracellular] up-regulates AP-2/clathrin vescicle (complex) [receptor] (indirect).
  Evidence (PMID 25720354; Homo sapiens): APCs have several cell surface receptors that facilitate antigen entry into antigen-processing compartments through clathrin-mediated endocytosis.

DAMPS (stimulus) [extracellular] up-regulates AP-3/clathrin vescicle (complex) (indirect).
  Evidence (PMID 25720354; Homo sapiens): APCs have several cell surface receptors that facilitate antigen entry into antigen-processing compartments through clathrin-mediated endocytosis.

IFI30 (Gamma-interferon-inducible lysosomal thiol reductase) down-regulates the quantity of oligopeptide (small molecule) by chemical modification.
  Evidence (PMID 31810556; Homo sapiens): Within the phagosome, the internalized antigens are partially degraded by Cathepsin S and the GILT complex, a necessary step for further export to cytosol.

IFI30 up-regulates the quantity of peptide antigen (small molecule) by chemical modification.
  Evidence (PMID 31810556; Homo sapiens): Within the phagosome, the internalized antigens are partially degraded by Cathepsin S and the GILT complex, a necessary step for further export to cytosol.

CTSS (Cathepsin S) up-regulates the quantity of peptide antigen (small molecule) by chemical modification.
  Evidence (PMID 31810556; Homo sapiens): Within the phagosome, the internalized antigens are partially degraded by Cathepsin S and the GILT complex, a necessary step for further export to cytosol.

CTSS down-regulates the quantity of oligopeptide (small molecule) by chemical modification.
  Evidence (PMID 31810556; Homo sapiens): Within the phagosome, the internalized antigens are partially degraded by Cathepsin S and the GILT complex, a necessary step for further export to cytosol.

AP-2/clathrin vescicle (complex: 1-phosphatidyl-1D-myo-inositol 4,5-bisphosphate, CLTA, CLTB, CLTCL1, CLTC, AP-2 complex) [receptor] up-regulates the quantity of oligopeptide (small molecule) by relocalization.
  Evidence (PMID 25720354; Homo sapiens): APCs cell surface receptors facilitate antigen entry into antigen-processing compartments through clathrin-mediated endocytosis. It is in these compartments that internalized antigen proteolysis and peptide–MHC class II complex formation takes place.

oligopeptide (small molecule) up-regulates the quantity of peptide antigen (small molecule) as its precursor.
  Evidence (PMID 31810556; Homo sapiens): Within the phagosome, the internalized antigens are partially degraded by Cathepsin S and the GILT complex, a necessary step for further export to cytosol.

AP-3/clathrin vescicle (complex: 1-phosphatidyl-1D-myo-inositol 4,5-bisphosphate, CLTA, CLTB, CLTCL1, CLTC, AP-3 complex, Neuronal AP-3) up-regulates the quantity of oligopeptide (small molecule) by relocalization.
  Evidence (PMID 25720354; Homo sapiens): APCs cell surface receptors facilitate antigen entry into antigen-processing compartments through clathrin-mediated endocytosis. It is in these compartments that internalized antigen proteolysis and peptide–MHC class II complex formation takes place.

AP-1/clathrin vescicle (complex: 1-phosphatidyl-1D-myo-inositol 4-phosphate, CLTA, CLTB, CLTCL1, CLTC, AP-1 complex) up-regulates the quantity of oligopeptide (small molecule) by relocalization.
  Evidence (PMID 25720354; Homo sapiens): APCs cell surface receptors facilitate antigen entry into antigen-processing compartments through clathrin-mediated endocytosis. It is in these compartments that internalized antigen proteolysis and peptide–MHC class II complex formation takes place.

Genes: AP1B1, AP1G1, AP1M1, AP1S1, AP2A2, AP2B1, AP2M1, AP2S1, AP3B1, AP3B2, AP3D1, AP3M1, AP3M2, AP3S1, AP3S2, CLTA, CLTB, CLTC, CLTCL1, CTSS, HLA-DMA, HLA-DMB, HLA-DOA, HLA-DOB, HLA-DPA1, HLA-DPB1, HLA-DQA1, HLA-DQA2, HLA-DQB1, HLA-DQB2, HLA-DRA, HLA-DRB1, HLA-DRB3, HLA-DRB4, HLA-DRB5, IFI30, P01912

Pathway: MHC class II antigen presentation
SIGNOR pathway: SIGNOR-APMCI